A biochemical reaction

[Equation]
2-Octaprenyl-6-methoxy-1,4-benzoquinone + S-Adenosyl-L-methionine <=> 2-Octaprenyl-3-methyl-6-methoxy-1,4-benzoquinone + S-Adenosyl-L-homocysteine

[Substrate-product pairs]
S-Adenosyl-L-methionine / S-Adenosyl-L-homocysteine (RC00003)
2-Octaprenyl-6-methoxy-1,4-benzoquinone / 2-Octaprenyl-3-methyl-6-methoxy-1,4-benzoquinone (RC01253)

[Pathways]
Biosynthesis of secondary metabolites (map01110)

This reaction is UDP-L-rhamnose:flavonol-3-O-D-glucoside L-rhamnosyltransferase.
KEGG reaction R04990

[Orthologs]
demethylmenaquinone methyltransferase / 2-methoxy-6-polyprenyl-1,4-benzoquinol methylase (ubiE, K03183): E. coli ubiE

[Cross-references]
RHEA: 44755
